a holo-PCP domain within [AprK NRPS] (cpd48609) in ModelSEED biochemistry

formula C14H26N3O8PR2S, charge 0; SMILES *[NH2+][C@@H](COP(=O)([O-])OCC(C)(C)[C@@H](O)C(=O)NCCC(=O)NCCS)C(*)=O

MetaCyc AprK-PCP-Domain

Formed in:
- apratoxin intermediate-[PCP domain within AprK NRPS] + L-prolyl-[PCP domain within AprLK NRPS] <=> H+ + a holo-PCP domain within [AprK NRPS] + apratoxin intermediate-[PCP domain within AprL NRPS] (rxn57970)
Consumed in:
- ATP + L-Isoleucine + a holo-PCP domain within [AprK NRPS] <=> PPi + AMP + L-isoleucinyl-[PCP domain within AprK NRPS] (rxn58330)